Complex: Rock1-Pfn2 complex
Organism: Rattus norvegicus
Source: CORUM 5.0

Subunits:
- Pfn2
- Rock1